Cgnl1 (MGI:MGI:1915428)
GO-CAM causal activity model. Organism: Mus musculus.

Annotated activities:
- Cgnl1 has no recorded molecular function [no data found: GO_REF:0000015]
Other statements:
- Cgnl1 (located in actin cytoskeleton (part of epithelial cell; part of collecting duct)) [direct assay: PMID 15292197]
- Cgnl1 (located in apical junction complex (part of collecting duct; part of epithelial cell)) [direct assay: PMID 15292197]
- Cgnl1 (located in apical junction complex (part of liver; part of epithelial cell)) [direct assay: PMID 15292197]
- Cgnl1 (located in apical junction complex (part of lung epithelium; part of epithelial cell)) [direct assay: PMID 15292197]
- Cgnl1 (located in bicellular tight junction (part of renal cortex)) [direct assay: PMID 22946046]